Transport, Inner Membrane in Escherichia coli O83:H1 str. NRG 857C (part 3 of 3)
Subsystem of iNRG857_1313, a genome-scale metabolic model of Escherichia coli O83:H1 str. NRG 857C. It holds 325 reactions and 230 genes.

- ATP [cytosol] + H2O [cytosol] + Phosphatidylglycerol (ditetradecanoyl, n-C14:0) [cytosol] -> ADP [cytosol] + H+ [cytosol] + Phosphatidylglycerol (ditetradecanoyl, n-C14:0) [periplasm] + Phosphate [cytosol]. Phosphatidylglycerol transport via ABC system (n-C14:0, periplasm), encoded by NRG857_04165. MetaNetX MNXR102517.
- ATP [cytosol] + H2O [cytosol] + Phosphatidylglycerol (ditetradec-7-enoyl, n-C14:1) [cytosol] -> ADP [cytosol] + H+ [cytosol] + Phosphatidylglycerol (ditetradec-7-enoyl, n-C14:1) [periplasm] + Phosphate [cytosol]. Phosphatidylglycerol transport via ABC system (n-C14:1, periplasm), encoded by NRG857_04165. MetaNetX MNXR102518.
- ATP [cytosol] + H2O [cytosol] + Phosphatidylglycerol (dihexadecanoyl, n-C16:0) [cytosol] -> ADP [cytosol] + H+ [cytosol] + Phosphatidylglycerol (dihexadecanoyl, n-C16:0) [periplasm] + Phosphate [cytosol]. Phosphatidylglycerol transport via ABC system (n-C16:0, periplasm), encoded by NRG857_04165. MetaNetX MNXR102519.
- ATP [cytosol] + H2O [cytosol] + Phosphatidylglycerol (dihexadec-9-enoyl, n-C16:1) [cytosol] -> ADP [cytosol] + H+ [cytosol] + Phosphatidylglycerol (dihexadec-9-enoyl, n-C16:1) [periplasm] + Phosphate [cytosol]. Phosphatidylglycerol transport via ABC system (n-C16:1, periplasm), encoded by NRG857_04165. MetaNetX MNXR102520.
- ATP [cytosol] + H2O [cytosol] + Phosphatidylglycerol (dioctadecanoyl, n-C18:0) [cytosol] -> ADP [cytosol] + H+ [cytosol] + Phosphatidylglycerol (dioctadecanoyl, n-C18:0) [periplasm] + Phosphate [cytosol]. Phosphatidylglycerol transport via ABC system (n-C18:0, periplasm), encoded by NRG857_04165. MetaNetX MNXR102521.
- ATP [cytosol] + H2O [cytosol] + Phosphatidylglycerol (dioctadec-11-enoyl, n-C18:1) [cytosol] -> ADP [cytosol] + H+ [cytosol] + Phosphatidylglycerol (dioctadec-11-enoyl, n-C18:1) [periplasm] + Phosphate [cytosol]. Phosphatidylglycerol transport via ABC system (n-C18:1, periplasm), encoded by NRG857_04165. MetaNetX MNXR102524.
- ATP [cytosol] + H2O [cytosol] + Phosphatidylglycerophosphate (didodecanoyl, n-C12:0) [cytosol] -> ADP [cytosol] + H+ [cytosol] + Phosphatidylglycerophosphate (didodecanoyl, n-C12:0) [periplasm] + Phosphate [cytosol]. Phosphatidylglycerophosphate transport via ABC system (n-C12:0, periplasm), encoded by NRG857_04165. MetaNetX MNXR102550.
- ATP [cytosol] + H2O [cytosol] + Protoheme [cytosol] -> ADP [cytosol] + H+ [cytosol] + Protoheme [periplasm] + Phosphate [cytosol]. Protoheme transport via ABC system (periplasm) (EC 3.6.3.41), encoded by NRG857_11170 and NRG857_11165 and NRG857_11160 and NRG857_11155 and NRG857_11150. Rhea 19261, 19262; MetaNetX MNXR102624.
- H+ [periplasm] + L-Phenylalanine [periplasm] <-> H+ [cytosol] + L-Phenylalanine [cytosol]. L-phenylalanine reversible transport via proton symport (periplasm), encoded by NRG857_07295 or NRG857_00560 or NRG857_02590. Rhea 28926, 28923; MetaNetX MNXR102635.
- ATP [cytosol] + H2O [cytosol] + Phosphatidylglycerophosphate (ditetradecanoyl, n-C14:0) [cytosol] -> ADP [cytosol] + H+ [cytosol] + Phosphatidylglycerophosphate (ditetradecanoyl, n-C14:0) [periplasm] + Phosphate [cytosol]. Phosphatidylglycerophosphate transport via ABC system (n-C14:0, periplasm), encoded by NRG857_04165. MetaNetX MNXR102551.
- ATP [cytosol] + H2O [cytosol] + Phosphatidylglycerophosphate (ditetradec-7-enoyl, n-C14:1) [cytosol] -> ADP [cytosol] + H+ [cytosol] + Phosphatidylglycerophosphate (ditetradec-7-enoyl, n-C14:1) [periplasm] + Phosphate [cytosol]. Phosphatidylglycerophosphate transport via ABC system (n-C14:1, periplasm), encoded by NRG857_04165. MetaNetX MNXR102552.
- ATP [cytosol] + H2O [cytosol] + Phosphatidylglycerophosphate (dihexadecanoyl, n-C16:0) [cytosol] -> ADP [cytosol] + H+ [cytosol] + Phosphatidylglycerophosphate (dihexadecanoyl, n-C16:0) [periplasm] + Phosphate [cytosol]. Phosphatidylglycerophosphate transport via ABC system (n-C16:0, periplasm), encoded by NRG857_04165. MetaNetX MNXR102553.
- Sodium [periplasm] + (R)-Pantothenate [periplasm] -> Sodium [cytosol] + (R)-Pantothenate [cytosol]. Pantothenate sodium symporter (periplasm), encoded by panF [NRG857_16165]. Rhea 29927, 29930; MetaNetX MNXR103054.
- H+ [periplasm] + L-Lyxose [periplasm] -> H+ [cytosol] + L-Lyxose [cytosol]. L-Lyxose transport via proton symport (periplasm), encoded by NRG857_19505. MetaNetX MNXR101271.
- ATP [cytosol] + H2O [cytosol] + L-Prolinylglycine [periplasm] -> ADP [cytosol] + H+ [cytosol] + Phosphate [cytosol] + L-Prolinylglycine [cytosol]. L-Prolinylglycine (Pro-Gly) transport via ABC system (periplasm), encoded by NRG857_17620 and NRG857_17610 and NRG857_17605 and dppD [NRG857_17600] and dppF [NRG857_17595]. MetaNetX MNXR103190.
- ATP [cytosol] + H2O [cytosol] + L-Proline [periplasm] -> ADP [cytosol] + H+ [cytosol] + Phosphate [cytosol] + L-Proline [cytosol]. L-proline transport via ABC system (periplasm), encoded by NRG857_13115 and NRG857_13120 and proX [NRG857_13125]. Rhea 29816, 29817; MetaNetX MNXR103210.
- H+ [periplasm] + L-Proline [periplasm] <-> H+ [cytosol] + L-Proline [cytosol]. L-proline reversible transport via proton symport (periplasm), encoded by NRG857_20620. Rhea 28963, 28964; MetaNetX MNXR103211.
- Propanal [cytosol] <-> Propanal [periplasm]. Propanal transport via channel (periplasm), no gene assigned. MetaNetX MNXR103071.
- Sodium [periplasm] + Propionate (n-C3:0) [periplasm] -> Sodium [cytosol] + Propionate (n-C3:0) [cytosol]. Na+/Propionate symporter (periplasm), encoded by NRG857_04925. MetaNetX MNXR103093.
- Sodium [periplasm] + L-Proline [periplasm] -> Sodium [cytosol] + L-Proline [cytosol]. Na+/Proline-L symporter (periplasm), encoded by NRG857_04925. Rhea 28968, 28969; MetaNetX MNXR103197.
- H+ [periplasm] + Phenylpropanoate [periplasm] <-> H+ [cytosol] + Phenylpropanoate [cytosol]. 3-phenylpropionate transport via proton symport, reversible (periplasm), encoded by NRG857_12620. MetaNetX MNXR103135.
- 2 H+ [periplasm] + D-Malate [periplasm] -> 2 H+ [cytosol] + D-Malate [cytosol]. D-Malate transport via proton symport (2 H) (periplasm), encoded by NRG857_17530. Rhea 28715, 28716; MetaNetX MNXR101340.
- Pyridoxamine [periplasm] -> Pyridoxamine [cytosol]. Pyridoxamine import, no gene assigned. Rhea 28468, 28467; MetaNetX MNXR103358.
- Pyridoxine [periplasm] -> Pyridoxine [cytosol]. Pyridoxine import, no gene assigned. Rhea 28472, 28470; MetaNetX MNXR103364.
- ATP [cytosol] + H2O [cytosol] + Putrescine [periplasm] -> ADP [cytosol] + H+ [cytosol] + Phosphate [cytosol] + Putrescine [cytosol]. Putrescine transport via ABC system (periplasm) (EC 3.6.3.31), encoded by (NRG857_03850 and potG [NRG857_03855] and NRG857_03860 and NRG857_03865) or (potA [NRG857_05435] and potB [NRG857_05430] and potC [NRG857_05425] and potD [NRG857_05420]) or (NRG857_07110 and NRG857_07115 and NRG857_07120 and NRG857_07125). Rhea 29998, 29996; MetaNetX MNXR103338.
- Ornithine [cytosol] + Putrescine [periplasm] <-> Ornithine [periplasm] + Putrescine [cytosol]. Putrescine/ornithine antiporter (periplasm), encoded by potE [NRG857_03115]. Rhea 28828, 28830; MetaNetX MNXR103336.
- L-Arginine [periplasm] + Ornithine [cytosol] <-> L-Arginine [cytosol] + Ornithine [periplasm]. Arginine/ornithine antiporter (periplasm), encoded by NRG857_08040. Rhea 34994, 34993; MetaNetX MNXR95946.
- Agmatine [cytosol] + L-Arginine [periplasm] <-> Agmatine [periplasm] + L-Arginine [cytosol]. Arginine/agmatine antiport (periplasm), encoded by NRG857_20640. Rhea 29654, 29653; MetaNetX MNXR95938.
- L-Arginine [cytosol] + H+ [periplasm] -> L-Arginine [periplasm] + H+ [cytosol]. L-arginine transport out via proton antiport (cytoplasm to periplasm), encoded by NRG857_14330. MetaNetX MNXR95954.
- L-Arginine [periplasm] + ATP [cytosol] + H2O [cytosol] -> ADP [cytosol] + L-Arginine [cytosol] + H+ [cytosol] + Phosphate [cytosol]. L-arginine transport via ABC system (periplasm) (EC 3.6.3.21), encoded by (NRG857_11700 and NRG857_11685 and NRG857_11680 and NRG857_11690) or (NRG857_03895 and NRG857_03880 and artM [NRG857_03885] and artP [NRG857_03900] and NRG857_03890). Rhea 29880, 29882; MetaNetX MNXR95952.
- ATP [cytosol] + H2O [cytosol] + Ornithine [periplasm] -> ADP [cytosol] + H+ [cytosol] + Ornithine [cytosol] + Phosphate [cytosol]. Ornithine transport via ABC system (periplasm) (EC 3.6.3.21), encoded by NRG857_11700 and NRG857_11685 and NRG857_11680 and NRG857_11690. Rhea 29883, 29885; MetaNetX MNXR102222.
- H+ [periplasm] + Putrescine [periplasm] -> H+ [cytosol] + Putrescine [cytosol]. Putrescine transport in via proton symport, encoded by potE [NRG857_03115]. Rhea 28891, 28892; MetaNetX MNXR103340.
- Pyridoxal [periplasm] -> Pyridoxal [cytosol]. Pyridoxal import, no gene assigned. Rhea 28462, 28465; MetaNetX MNXR103370.
- Quinate [periplasm] <-> Quinate [cytosol]. Quinate transport (periplasm), no gene assigned. Rhea 35197, 35195; MetaNetX MNXR103397.
- H+ [periplasm] + L-Serine [periplasm] <-> H+ [cytosol] + L-Serine [cytosol]. L-serine reversible transport via proton symport (periplasm), encoded by NRG857_13695 or NRG857_15495. Rhea 28888, 28887; MetaNetX MNXR104352.
- Sodium [periplasm] + L-Serine [periplasm] -> Sodium [cytosol] + L-Serine [cytosol]. L-serine via sodium symport (periplasm), encoded by NRG857_15375. Rhea 29576, 29577; MetaNetX MNXR104346.
- ATP [cytosol] + H2O [cytosol] + D-Ribose [periplasm] -> ADP [cytosol] + H+ [cytosol] + Phosphate [cytosol] + D-Ribose [cytosol]. D-ribose transport via ABC system (periplasm) (EC 3.6.3.17), encoded by (NRG857_21520 and NRG857_21505 and NRG857_21510 and NRG857_21515) or (NRG857_18670 and NRG857_18680 and rbsC [NRG857_18675] and NRG857_18665) or (NRG857_20505 and NRG857_20510 and NRG857_20500). Rhea 29904, 29905; MetaNetX MNXR104034.
- H+ [periplasm] + L-Rhamnose [periplasm] -> H+ [cytosol] + L-Rhamnose [cytosol]. L-rhamnose transport via proton symport (periplasm), encoded by NRG857_19505. Rhea 29949, 29950; MetaNetX MNXR104041.
- H+ [periplasm] + Shikimate [periplasm] -> H+ [cytosol] + Shikimate [cytosol]. Shikimate transport in via proton symport (periplasm), encoded by NRG857_09945. Rhea 28973, 28972; MetaNetX MNXR104393.
- Phosphoenolpyruvate [cytosol] + Sucrose [periplasm] -> Pyruvate [cytosol] + Sucrose 6-phosphate [cytosol]. Sucrose transport via PEP:Pyr  (periplasm), encoded by NRG857_12120 and murP [NRG857_12170] and NRG857_12110 and NRG857_12115. MetaNetX MNXR104643.
- ATP [cytosol] + H2O [cytosol] + Sulfoacetate [periplasm] -> ADP [cytosol] + H+ [cytosol] + Phosphate [cytosol] + Sulfoacetate [cytosol]. Sulfoacetate transport via ABC system (periplasm), encoded by NRG857_04280 and ssuB [NRG857_04265] and ssuC [NRG857_04270]. MetaNetX MNXR104645.
- 3 H+ [periplasm] + D-tartrate [periplasm] -> 3 H+ [cytosol] + D-tartrate [cytosol]. D-tartrate transport via proton symport (3 H) (periplasm), encoded by NRG857_20680. MetaNetX MNXR104725.
- ATP [cytosol] + H2O [cytosol] + Taurine [periplasm] -> ADP [cytosol] + H+ [cytosol] + Phosphate [cytosol] + Taurine [cytosol]. Taurine transport via ABC system (periplasm) (EC 3.6.3.36), encoded by tauA [NRG857_01715] and tauB [NRG857_01720] and NRG857_01725. Rhea 14614, 14615; MetaNetX MNXR104732.
- Protein disulfide isomerase II (oxidized) [periplasm] + Fused thiol:disulfide interchange protein (reduced) [cytosol] -> Protein disulfide isomerase II (reduced) [periplasm] + Fused thiol:disulfide interchange protein (oxidized) [cytosol]. Thiol:disulfide reductase (DsbC), encoded by NRG857_14200 and dipZ [NRG857_21040]. MetaNetX MNXR104764.
- Fused thiol:disulfide interchange protein (reduced) [cytosol] + Periplasmic disulfide isomerase/thiol-disulphide oxidase (oxidized) [periplasm] -> Fused thiol:disulfide interchange protein (oxidized) [cytosol] + Periplasmic disulfide isomerase/thiol-disulphide oxidase (reduced) [periplasm]. Thiol:disulfide reductase (DsbG), encoded by dipZ [NRG857_21040] and dsbG [NRG857_02750]. MetaNetX MNXR104765.
- H+ [periplasm] + Thymidine [periplasm] -> H+ [cytosol] + Thymidine [cytosol]. Thymidine transport in via proton symport (periplasm), encoded by NRG857_12025 or NRG857_14565. Rhea 29957, 29958; MetaNetX MNXR104818.
- H+ [periplasm] + Thymidine [periplasm] <-> H+ [cytosol] + Thymidine [cytosol]. Thymidine transport in via proton symport (periplasm), encoded by NRG857_12060. Rhea 29957, 29958; MetaNetX MNXR104818.
- H+ [periplasm] + Thymine [cytosol] -> H+ [cytosol] + Thymine [periplasm]. Thymine transport out via proton antiport (periplasm), no gene assigned. MetaNetX MNXR104854.
- ATP [cytosol] + H2O [cytosol] + Thiamin [periplasm] -> ADP [cytosol] + H+ [cytosol] + Phosphate [cytosol] + Thiamin [cytosol]. Thiamine transport via ABC system (periplasm), encoded by tbpA [NRG857_00360] and thiP [NRG857_00355] and thiQ [NRG857_00350]. MetaNetX MNXR138862.
- Phosphoenolpyruvate [cytosol] + D-Sorbitol [periplasm] -> Pyruvate [cytosol] + D-Sorbitol 6-phosphate [cytosol]. D-sorbitol transport via PEP:Pyr PTS (periplasm), encoded by NRG857_12110 and NRG857_12115 and NRG857_13220 and NRG857_13230 and NRG857_13225. MetaNetX MNXR104290.
- H+ [periplasm] + L-Tyrosine [periplasm] <-> H+ [cytosol] + L-Tyrosine [cytosol]. L-tyrosine reversible transport via proton symport (periplasm), encoded by NRG857_07295 or NRG857_09540 or NRG857_00560 or NRG857_02590. Rhea 28876, 28875; MetaNetX MNXR105003.
- Phosphoenolpyruvate [cytosol] + Trehalose [periplasm] -> Pyruvate [cytosol] + Alpha,alpha'-Trehalose 6-phosphate [cytosol]. Trehalose transport via PEP:Pyr PTS (periplasm) (EC 2.7.1.69), encoded by NRG857_12120 and NRG857_12110 and NRG857_12115 and NRG857_21570. MetaNetX MNXR104931.
- H+ [periplasm] + L-Tryptophan [periplasm] <-> H+ [cytosol] + L-Tryptophan [cytosol]. L-tryptophan reversible transport via proton symport (periplasm), encoded by NRG857_15685 or NRG857_18475 or NRG857_07295 or NRG857_00560. Rhea 28882, 28881; MetaNetX MNXR104950.
- H+ [periplasm] + Uracil [periplasm] -> H+ [cytosol] + Uracil [cytosol]. Uracil transport in via proton symport (periplasm), encoded by NRG857_12405. Rhea 29242, 29239; MetaNetX MNXR105148.
- H+ [periplasm] + Uracil [periplasm] <-> H+ [cytosol] + Uracil [cytosol]. Uracil transport in via proton symport (periplasm), encoded by NRG857_04875. Rhea 29242, 29239; MetaNetX MNXR105148.
- Urea [periplasm] <-> Urea [cytosol]. Urea transport via facilitate diffusion (periplasm), encoded by NRG857_19605. Rhea 32802, 32799; MetaNetX MNXR105156.
- H+ [periplasm] + Uridine [periplasm] -> H+ [cytosol] + Uridine [cytosol]. Uridine transport in via proton symport (periplasm), encoded by NRG857_12025 or NRG857_14565. Rhea 29953, 29954; MetaNetX MNXR105166.
- H+ [periplasm] + Uridine [periplasm] <-> H+ [cytosol] + Uridine [cytosol]. Uridine transport in via proton symport (periplasm), encoded by NRG857_12060. Rhea 29953, 29954; MetaNetX MNXR105166.
- ATP [cytosol] + H2O [cytosol] + L-Valine [periplasm] -> ADP [cytosol] + H+ [cytosol] + Phosphate [cytosol] + L-Valine [cytosol]. L-valine transport via ABC system (periplasm), encoded by livF [NRG857_17125] and livG [NRG857_17130] and NRG857_17140 and NRG857_17155 and livM [NRG857_17135]. Rhea 29805, 29803; MetaNetX MNXR105187.
- H+ [periplasm] + L-Valine [periplasm] <-> H+ [cytosol] + L-Valine [cytosol]. L-valine reversible transport via proton symport (periplasm), encoded by NRG857_01880 or (NRG857_13140 and NRG857_13135). MetaNetX MNXR105188.
- H+ [periplasm] + Xanthine [periplasm] -> H+ [cytosol] + Xanthine [cytosol]. Xanthine transport in via proton symport (periplasm), encoded by NRG857_18165 or NRG857_14145. Rhea 29663, 29665; MetaNetX MNXR105227.
- Xanthine [periplasm] <-> Xanthine [cytosol]. Xanthine reversible transport (periplasm), no gene assigned. MetaNetX MNXR105226.
- H+ [periplasm] + Xanthosine [periplasm] <-> H+ [cytosol] + Xanthosine [cytosol]. Xanthosine transport via proton symport (periplasm), encoded by NRG857_12060. Rhea 28940, 28942; MetaNetX MNXR105246.
- H+ [periplasm] + L-Xylulose [periplasm] -> H+ [cytosol] + L-Xylulose [cytosol]. L-xylulose transport in via proton symport (periplasm), encoded by NRG857_17815 and NRG857_17820 and NRG857_17825. MetaNetX MNXR138930.
- ATP [cytosol] + H2O [cytosol] + D-Xylose [periplasm] -> ADP [cytosol] + H+ [cytosol] + Phosphate [cytosol] + D-Xylose [cytosol]. D-xylose transport via ABC system (periplasm), encoded by xylF [NRG857_17755] and NRG857_17760 and NRG857_17765. Rhea 29902, 29900; MetaNetX MNXR105268.
- 1-deoxy-D-xylulose [periplasm] + H+ [periplasm] -> 1-deoxy-D-xylulose [cytosol] + H+ [cytosol]. 1-deoxy-d-xyluose transport, no gene assigned. MetaNetX MNXR97834.
- N-Acetyl-D-galactosamine [periplasm] + Phosphoenolpyruvate [cytosol] -> N Acetyl D galactosamine 6 phosphate [cytosol] + Pyruvate [cytosol]. N-Acetyl-D-galactosamine transport via PEP:Pyr PTS  (periplasm), encoded by NRG857_15560 and NRG857_15565 and NRG857_15570 and NRG857_15575 and NRG857_15580. MetaNetX MNXR95243.
- 4-Hydroxy-L-threonine [periplasm] + H+ [periplasm] <-> 4-Hydroxy-L-threonine [cytosol] + H+ [cytosol]. 4-hydroxy-L-threonine transport, encoded by NRG857_15495. MetaNetX MNXR95026.
- L-Arabinose [periplasm] + ATP [cytosol] + H2O [cytosol] -> ADP [cytosol] + L-Arabinose [cytosol] + H+ [cytosol] + Phosphate [cytosol]. L-arabinose transport via ABC system (periplasm) (EC 3.6.3.17), encoded by NRG857_09510 and araG [NRG857_09505] and araH [NRG857_09500]. MetaNetX MNXR95935.
- L-Arabinose [periplasm] + H+ [periplasm] <-> L-Arabinose [cytosol] + H+ [cytosol]. L-arabinose transport via proton symport (periplasm), encoded by NRG857_14035. MetaNetX MNXR95936.
- L-Arabinose [cytosol] + H+ [periplasm] -> L-Arabinose [periplasm] + H+ [cytosol]. L-arabinose transport via proton antiport (periplasm), encoded by NRG857_07540. MetaNetX MNXR95937.
- 1,5-Diaminopentane [cytosol] + H+ [periplasm] + L-Lysine [periplasm] -> 1,5-Diaminopentane [periplasm] + H+ [cytosol] + L-Lysine [cytosol]. Lysine/Cadaverine antiporter (periplasm), encoded by cadB [NRG857_20730]. MetaNetX MNXR96445.
- H+ [periplasm] + L-Lysine [cytosol] -> H+ [cytosol] + L-Lysine [periplasm]. L-lysine transport out via proton antiport (cytoplasm to periplasm), encoded by NRG857_14330. MetaNetX MNXR101267.
- ATP [cytosol] + H2O [cytosol] + L-Lysine [periplasm] -> ADP [cytosol] + H+ [cytosol] + L-Lysine [cytosol] + Phosphate [cytosol]. L-lysine transport via ABC system (periplasm) (EC 3.6.3.21), encoded by NRG857_11700 and NRG857_11685 and NRG857_11680 and NRG857_11690. Rhea 29887, 29888; MetaNetX MNXR101265.
- H+ [periplasm] + L-Lysine [periplasm] -> H+ [cytosol] + L-Lysine [cytosol]. L-lysine transport in via proton symport (periplasm), encoded by NRG857_10950. Rhea 28913, 28914; MetaNetX MNXR101266.
- Citrate [cytosol] + H+ [periplasm] -> Citrate [periplasm] + H+ [cytosol]. Citrate transport out via proton antiport (periplasm), no gene assigned. MetaNetX MNXR96747.
- Citrate [periplasm] + Succinate [cytosol] -> Citrate [cytosol] + Succinate [periplasm]. Citrate transport via succinate antiport (periplasm), encoded by NRG857_02780. Rhea 28837, 28836; MetaNetX MNXR96752.
- 3 H+ [periplasm] + Succinate [periplasm] -> 3 H+ [cytosol] + Succinate [cytosol]. Succintate transport via proton symport (3 H) (periplasm), encoded by NRG857_20680 or NRG857_21050. MetaNetX MNXR104621.
- H+ [periplasm] + Succinate [cytosol] -> H+ [cytosol] + Succinate [periplasm]. Succinate transport out via proton antiport (periplasm), no gene assigned. MetaNetX MNXR104623.
- Succinate [cytosol] + L-tartrate [periplasm] <-> Succinate [periplasm] + L-tartrate [cytosol]. Tartrate/succinate antiporter (periplasm), encoded by NRG857_15255. Rhea 29259, 29260; MetaNetX MNXR104723.
- 2 H+ [periplasm] + Succinate [periplasm] -> 2 H+ [cytosol] + Succinate [cytosol]. Succinate transport via proton symport (2 H) (periplasm), encoded by NRG857_17530. Rhea 29305, 29306; MetaNetX MNXR104620.
- Fumarate [periplasm] + Succinate [cytosol] -> Fumarate [cytosol] + Succinate [periplasm]. Succinate:fumarate antiporter (periplasm), encoded by NRG857_20680 or dcuC [NRG857_02825] or NRG857_21050. Rhea 29326, 29324; MetaNetX MNXR104633. Closed in the default model.
- L-Malate [periplasm] + Succinate [cytosol] -> L-Malate [cytosol] + Succinate [periplasm]. Succinate:malate antiporter (periplasm), encoded by NRG857_21050 or NRG857_20680 or dcuC [NRG857_02825]. Rhea 29329, 29327; MetaNetX MNXR97456. Closed in the default model.
- H+ [periplasm] + L-Malate [cytosol] -> H+ [cytosol] + L-Malate [periplasm]. L-malate transport out via proton antiport (periplasm), no gene assigned. MetaNetX MNXR101373.
- 2 H+ [periplasm] + L-Malate [periplasm] -> 2 H+ [cytosol] + L-Malate [cytosol]. Malate transport via proton symport (2 H) (periplasm), encoded by NRG857_17530. Rhea 29341, 29340; MetaNetX MNXR101370.
- 3 H+ [periplasm] + L-Malate [periplasm] -> 3 H+ [cytosol] + L-Malate [cytosol]. Malate transport via proton symport (3 H) (periplasm), encoded by NRG857_20680 or NRG857_21050. MetaNetX MNXR101371.
- Succinate [cytosol] + D-tartrate [periplasm] -> Succinate [periplasm] + D-tartrate [cytosol]. Succinate:D-tartrate antiporter (periplasm), encoded by NRG857_20680. Rhea 34763, 34764; MetaNetX MNXR104642. Closed in the default model.
- L-Aspartate [periplasm] + Succinate [cytosol] -> L-Aspartate [cytosol] + Succinate [periplasm]. Succinate:aspartate antiporter (periplasm), encoded by NRG857_21050 or NRG857_20680 or dcuC [NRG857_02825]. Rhea 29343, 29345; MetaNetX MNXR104611. Closed in the default model.
- ATP [cytosol] + D-Carnitine [periplasm] + H2O [cytosol] -> ADP [cytosol] + D-Carnitine [cytosol] + H+ [cytosol] + Phosphate [cytosol]. D-carnitine transport via ABC system (periplasm), encoded by NRG857_13115 and NRG857_13120 and proX [NRG857_13125]. MetaNetX MNXR96902.
- D-Carnitine [periplasm] + H+ [periplasm] <-> D-Carnitine [cytosol] + H+ [cytosol]. D-carnitine outward transport (H+ antiport), encoded by NRG857_20620. MetaNetX MNXR96903.
- D-Carnitine [cytosol] + L-Carnitine [periplasm] -> D-Carnitine [periplasm] + L-Carnitine [cytosol]. L-carnitine/D-carnitine antiporter (periplasm), encoded by NRG857_00210. MetaNetX MNXR96909.
- ATP [cytosol] + L-Cysteine [cytosol] + H2O [cytosol] -> ADP [cytosol] + L-Cysteine [periplasm] + H+ [cytosol] + Phosphate [cytosol]. L-cysteine export via ABC system (cytoplasm to periplasm) (EC 3.6.3.21), encoded by NRG857_04040 and NRG857_04045. Rhea 32796, 32797; MetaNetX MNXR97026.
- ATP [cytosol] + L-Cysteine [periplasm] + H2O [cytosol] -> ADP [cytosol] + L-Cysteine [cytosol] + H+ [cytosol] + Phosphate [cytosol]. L-cysteine uptake via ABC system (periplasm) (EC 3.6.3.21), no gene assigned. Rhea 32798, 32796; MetaNetX MNXR97025.
- L-Cysteine [cytosol] -> L-Cysteine [periplasm]. L-cysteine export via facilitated transport, encoded by NRG857_12805 or NRG857_07595. Rhea 29655, 29656; MetaNetX MNXR97029.
- Formate [periplasm] + H+ [periplasm] -> Formate [cytosol] + H+ [cytosol]. Formate transport via proton symport (uptake only, periplasm), encoded by NRG857_04115. MetaNetX MNXR99621.
- Formate [cytosol] -> Formate [periplasm]. Formate transport via diffusion (cytoplasm to periplasm), encoded by NRG857_04115. Rhea 29681, 29680; MetaNetX MNXR99620.
- ATP [cytosol] + Reduced glutathione [cytosol] + H2O [cytosol] -> ADP [cytosol] + Reduced glutathione [periplasm] + H+ [cytosol] + Phosphate [cytosol]. Glutathione export via ABC system (cytoplasm to periplasm), encoded by NRG857_04040 and NRG857_04045. Rhea 29788, 29791; MetaNetX MNXR100447.
- ATP [cytosol] + Reduced glutathione [periplasm] + H2O [cytosol] -> ADP [cytosol] + Reduced glutathione [cytosol] + H+ [cytosol] + Phosphate [cytosol]. Reduced glutathione via ABC system (periplasm), encoded by NRG857_03720 and NRG857_03725 and NRG857_03730 and NRG857_03735. Rhea 29788, 29787; MetaNetX MNXR100448.
- H+ [periplasm] + Lactose [cytosol] -> H+ [cytosol] + Lactose [periplasm]. Lactose transport via proton aniport (periplasm), encoded by NRG857_11015 or NRG857_07540. Rhea 28864, 28866; MetaNetX MNXR101026.
- H+ [periplasm] + Lactose [periplasm] <-> H+ [cytosol] + Lactose [cytosol]. Lactose transport via proton symport (periplasm), encoded by lacY [NRG857_01660]. Rhea 28869, 28868; MetaNetX MNXR101025.
- ATP [cytosol] + H2O [cytosol] + Spermidine [periplasm] -> ADP [cytosol] + H+ [cytosol] + Phosphate [cytosol] + Spermidine [cytosol]. Spermidine transport via ABC system (periplasm) (EC 3.6.3.31), encoded by (potA [NRG857_05435] and potB [NRG857_05430] and potC [NRG857_05425] and potD [NRG857_05420]) or (NRG857_07110 and NRG857_07115 and NRG857_07120 and NRG857_07125). Rhea 30000, 29999; MetaNetX MNXR104494.
- H+ [periplasm] + Spermidine [cytosol] -> H+ [cytosol] + Spermidine [periplasm]. Spermidine transport out via proton antiport (periplasm), encoded by NRG857_08010 and NRG857_08015. Rhea 28737, 28738; MetaNetX MNXR104497.
- ATP [cytosol] + H2O [cytosol] + L-Threonine [periplasm] -> ADP [cytosol] + H+ [cytosol] + Phosphate [cytosol] + L-Threonine [cytosol]. L-threonine transport via ABC system (periplasm), encoded by livF [NRG857_17125] and livG [NRG857_17130] and NRG857_17140 and NRG857_17155 and livM [NRG857_17135]. MetaNetX MNXR104849.
- H+ [periplasm] + L-Threonine [cytosol] -> H+ [cytosol] + L-Threonine [periplasm]. L-threonine efflux transport via proton antiport (periplasm), encoded by NRG857_03645 or NRG857_18975. Rhea 28997, 28998; MetaNetX MNXR104851.
- H+ [periplasm] + L-Threonine [periplasm] <-> H+ [cytosol] + L-Threonine [cytosol]. L-threonine reversible transport via proton symport (periplasm), encoded by NRG857_15495. Rhea 28886, 28885; MetaNetX MNXR104850.
- Sodium [periplasm] + L-Threonine [periplasm] -> Sodium [cytosol] + L-Threonine [cytosol]. L-threonine  via sodium symport (periplasm), encoded by NRG857_15375. MetaNetX MNXR104842.
- D Arabinose [cytosol] + H+ [periplasm] -> D Arabinose [periplasm] + H+ [cytosol]. D-arabinose transport via proton antiport (periplasm), encoded by NRG857_07540. MetaNetX MNXR97149.
- D Arabinose [periplasm] + H+ [periplasm] <-> D Arabinose [cytosol] + H+ [cytosol]. D-arabinose transport via proton symport (periplasm), encoded by NRG857_14035. MetaNetX MNXR97148.
- D Arabinose [periplasm] + ATP [cytosol] + H2O [cytosol] -> ADP [cytosol] + D Arabinose [cytosol] + H+ [cytosol] + Phosphate [cytosol]. D-arabinose transport via ABC system (periplasm), encoded by NRG857_09510 and araG [NRG857_09505] and araH [NRG857_09500]. MetaNetX MNXR95934.